pelp1 modulation of estrogen receptor activity
Signed pathway graph from BioCarta. Organism: Homo sapiens.
Genes (5): CREBBP, EP300, ESR1, PELP1, SRC

- PELP1 activates or gives rise to (+) PELP1
- PELP1/CBP is a complex of CREBBP, PELP1
- PELP1/p300 is a complex of EP300, PELP1
- Estrogen/ER alpha is a complex of ESR1, estrogen
- Estrogen/ER alpha/PELP1 is a complex of PELP1, Estrogen/ER alpha
- Estrogen/ER alpha/PELP1/SRC is a complex of SRC, Estrogen/ER alpha/PELP1
- Estrogen/ER alpha/PELP1/SRC promotes (+) cell proliferation (process)